Organism: Berberis stolonifera (Barberry)

Sub-pathway: berbamunine from (R)-N-methylcoclaurine and (S)-N-methylcoclaurine
Step 1 of 1: Berbamunine synthase, gene CYP80A1, UniProt P47195, EC 1.14.19.66
  (R)-N-methylcoclaurine + (S)-N-methylcoclaurine + reduced [NADPH--hemoprotein reductase] + O2 = berbamunine + oxidized [NADPH--hemoprotein reductase] + 2 H2O + H(+) [RHEA:23576] PMID:8380416
  Cofactors: heme
  Location: Endoplasmic reticulum membrane; Peripheral membrane protein. Microsome membrane; Peripheral membrane protein

Pathway: berbamunine biosynthesis (alkaloid biosynthesis) in Berberis stolonifera (Barberry).
